# Signaling by Calcitonin
Organism: Homo sapiens
Source: CellPhoneDB v5

Ligand -> receptor pairs (+ joins subunits):
- CALCA -> CALCR (ligand-receptor; PMID 7476993)
- CALCA -> CALCRL+RAMP1 (ligand-receptor)
- CALCB -> CALCR (ligand-receptor)
- CALCB -> CALCRL+RAMP1 (ligand-receptor)

Ligand-side genes: CALCA (Calcitonin gene-related peptide 1); CALCB (Calcitonin gene-related peptide 2)
Receptor genes: CALCR (Calcitonin receptor); CALCRL (Calcitonin gene-related peptide type 1 receptor); RAMP1 (Receptor activity-modifying protein 1)